Pathway figure: Identifying Consensus Disease Pathways in Parkinson's Disease Using an Integrative Systems Biology Approach
Paper: Identifying Consensus Disease Pathways in Parkinson's Disease Using an Integrative Systems Biology Approach. Yvonne J. K. Edwards, et al. PLoS One. 2011;6(2):e16917. PMC3043094, Figure 2
Text mining of the figure suggests these Homo sapiens genes: MITF, CTNNB1, TYRP1, DCT

Caption: Similar to a gene expression array, those significant genes in the GWAS study are green, those in the expression study are pink and those that are significant in both are yellow.
